Ortholog: 1-butanol dehydrogenase (cytochrome c)
KEGG ortholog K20936
Symbol: bdh
EC: 1.1.2.9
